Pathway figure: An Interferon Response Gene Signature Is Associated with the Therapeutic Response of Hepatitis C Patients
Paper: An Interferon Response Gene Signature Is Associated with the Therapeutic Response of Hepatitis C Patients. Lawrence M. Pfeffer, et al. PLoS One. 2014;9(8):e104202. PMC4128657, F4
Candidate Homo sapiens genes, from OCR of the figure and alias matching: TLR7, RNASEL, IRF3

Caption: The gene network was generated using Ingenuity Pathway Analysis software. Genes upregulated in nonresponders (shown in ) were highlighted. As expected, several antiviral signaling pathways were overrepresented in these genes.
